Pathway figure: STAT activation pathway with opportunities for inhibition
Paper: Targeting STAT3 and STAT5 in Cancer. Elvin D. de Araujo, et al. Cancers (Basel). 2020 Aug;12(8):2002. PMC7465272, Figure 1
Automatic matches of the figure's words to Homo sapiens gene names (unchecked): FOXP3, CD4, ADAM17, LIF, EPO, EGFR, GRB2, SRC, MTOR, NOX4, SOCS2, CS, SOCS3, SOCS1, OSM, BAX
